# Asciminib hydrochloride (JAN/USAN)
KEGG drug D11404
Also called: Scemblix (TN)

[Properties]
Formula: C20H18ClF2N5O3. HCl
Exact mass: 485.0833
Mol weight: 486.30

[Efficacy]
Antineoplastic, Tyrosine kinase inhibitor

[Diseases]
Chronic myeloid leukemia (Philadelphia chromosome positive)
Chronic myeloid leukemia (mutation positive)

[Targets]
BCR-ABL [HSA_VAR:25v1]

[Pathways of the targets]
Pathways in cancer (hsa05200)
Chronic myeloid leukemia (hsa05220)

[Networks]
Chronic myeloid leukemia (nt06276)

[Metabolism]
Enzyme: CYP3A4, UGT2B7, UGT2B17

[Class]
Antineoplastic
DG01918  Tyrosine kinase inhibitor
DG03161  BCR-ABL inhibitor
Metabolizing enzyme substrate
DG01633  CYP3A/CYP3A4 substrate
DG02913  CYP3A4 substrate
DG02924  UGT substrate
DG03190  UGT2B7 substrate
DG03181  UGT2B17 substrate

[Classification]
Anatomical Therapeutic Chemical (ATC) classification > L ANTINEOPLASTIC AND IMMUNOMODULATING AGENTS > L01 ANTINEOPLASTIC AGENTS > L01E PROTEIN KINASE INHIBITORS > L01EA BCR-ABL tyrosine kinase inhibitors > L01EA06 Asciminib
USP drug classification > Antineoplastics > Molecular Target Inhibitors > Multitargeted Kinase Inhibitors, BCR-ABL > Asciminib
Therapeutic category of drugs in Japan > 4  Agents affecting cellular function > 42  Antineoplastics > 429  Miscellaneous > 4291  Other Antitumors
Drug groups > Antineoplastic > DG01918  Tyrosine kinase inhibitor > DG03161  BCR-ABL inhibitor > DG03004  Asciminib
Drug groups > Metabolizing enzyme substrate > DG01633  CYP3A/CYP3A4 substrate > DG02913  CYP3A4 substrate > DG03004  Asciminib
Drug groups > Metabolizing enzyme substrate > DG02924  UGT substrate > DG03190  UGT2B7 substrate > DG03004  Asciminib
Drug groups > Metabolizing enzyme substrate > DG02924  UGT substrate > DG03181  UGT2B17 substrate > DG03004  Asciminib
Target-based classification of drugs > Protein kinases > Non-receptor tyrosine kinases > ABL family > BCR-ABL [HSA_VAR:25v1]
New drug approvals in the USA [br08319.html] > New molecular entities and new therapeutic biological products
New drug approvals in Europe [br08329.html] > European public assessment reports (EPAR) authorised medicine
New drug approvals in Japan [br08318.html] > Drugs with new active ingredients
New drug approvals in the USA, Europe and Japan [br08328.html] > Approval dates by FDA, EMA and PMDA
Drug metabolizing enzymes and transporters [br08309.html] > Drug metabolizing enzymes
Pharmacogenomic biomarkers [br08341.html] > Somatic variations in targeted cancer therapies

[Comment]
Therapeutic category: 4291
ATC code: L01EA06
Chemical structure group: DG03004
Product (DG03004): D11404<JP/US>

[Cross-references]
CAS: 2119669-71-3
PubChem: 384585382
